A compound

Properties
* Formula: C8H12ClNO
* Exact mass: 173.0607
* Mol weight: 173.64

Classification
* Pesticides > Obsolete pesticides > Herbicides > Amide herbicides

Name of this compound: Allidochlor
KEGG compound C19043

Cross-references
* CAS: 93-71-0
* PubChem: 124489715
* ChEBI: 82170
